Kif13b (MGI:MGI:1098265)
GO-CAM causal activity model. Organism: Mus musculus.

Other statements:
- Kif13b (located in cytosol) [sequence orthology: GO_REF:0000008]
- Kif13b (located in microvillus) [sequence orthology: GO_REF:0000008]
- Kif13b (located in paranode region of axon) [sequence orthology: GO_REF:0000008]